Category: Clear cell papillary renal cell carcinoma
Organism: Homo sapiens
Source: DisGeNet, disease

Members (3):
- HNF1A, MITF, PBRM1